Ortholog: striated muscle-specific serine/threonine protein kinase
KEGG ortholog K08809
Symbol: SPEG
EC: 2.7.11.1

Diseases
  Centronuclear myopathy (H00700)

Functional classification
  KEGG Orthology (KO) > Brite Hierarchies > Protein families: metabolism > Protein kinases
  Enzymes > 2. Transferases > 2.7  Transferring phosphorus-containing groups > 2.7.11  Protein-serine/threonine kinases > 2.7.11.1  non-specific serine/threonine protein kinase
  Protein kinases > Serine/threonine kinases: CAMK group > Trio family [OT]

Genes in model organisms
  Homo sapiens (human): SPEG
  Mus musculus (house mouse): Speg
  Rattus norvegicus (rat): Speg
  Danio rerio (zebrafish): spegb, spega
